Relations of Homo sapiens CA1 in Comparative Toxicogenomics Database, through Pathway Commons
Pathway Commons computed the links between genes from records about chemicals. Many just mean that two genes share a chemical or a treatment in the cited papers.

CA1 changes the state of A1BG [PMID 23720494, 23896426]; A2M [PMID 23720494, 23896426]; ADRB2 [PMID 11752207, 16567806, 23720494]; AGT [PMID 23720494, 23896426]; AHSG [PMID 23720494, 23896426]; ALB [PMID 17034863, 23720494, 23896426]; ALDOA [PMID 14534351, 23720494]; ALG2 [PMID 18997320, 23720494]; AMBP [PMID 23720494, 23896426]; APCS [PMID 23720494, 23896426]; APLP1 [PMID 23720494, 24855651]; APLP2 [PMID 23720494, 24855651]; APOA1 [PMID 23720494, 23896426]; APOA2 [PMID 23720494, 23896426]; APOA4 [PMID 23720494, 23896426]; APOB [PMID 23720494, 23896426]; APOE [PMID 23720494, 23896426]; APOL1 [PMID 23720494, 23896426]; APP [PMID 15699049, 16266835, 16325427, 16404590, 16648635, 16674922 and 4 more]; ARNT [PMID 11739637, 23720494]; ASPA [PMID 17027983, 17194761, 23720494]; ATXN3 [PMID 17300980, 23720494]; BDKRB1 [PMID 11880373, 23720494]; BID [PMID 16606632, 23720494]; C1QB [PMID 23720494, 23896426].
CA1 changes the state of C1QC [PMID 23720494, 23896426]; C1R [PMID 23720494, 23896426]; C1S [PMID 23720494, 23896426]; C3 [PMID 23720494, 23896426]; C4B [PMID 23720494, 23896426]; C4BPA [PMID 23720494, 23896426]; C4BPB [PMID 23720494, 23896426]; C5 [PMID 23720494, 23896426]; C6 [PMID 23720494, 23896426]; C8A [PMID 23720494, 23896426]; C8B [PMID 23720494, 23896426]; C8G [PMID 23720494, 23896426]; CASP3 [PMID 16472982, 16799065, 19887557, 23720494, 29115570]; CASP9 [PMID 23720494, 29115570]; CCS [PMID 15736924, 23720494]; CDH1 [PMID 16844947, 23720494]; CFB [PMID 23720494, 23896426]; CFH [PMID 23720494, 23896426]; CFI [PMID 23720494, 23896426]; CLU [PMID 23720494, 23896426]; CP [PMID 23720494, 23896426]; CPN1 [PMID 23720494, 23896426]; CPN2 [PMID 23720494, 23896426]; CSNK2A1 [PMID 22317921, 23720494]; CTNNB1 [PMID 16844947, 23720494].
CA1 changes the state of CXCL8 [PMID 16606632, 23720494, 30635848]; DCD [PMID 23720494, 23896426]; DSP [PMID 23720494, 23896426]; EEF1A1 [PMID 14534351, 23720494]; ENO1 [PMID 14534351, 23720494]; ESR1 [PMID 14640689, 23720494]; F12 [PMID 23720494, 23896426]; F13B [PMID 23720494, 23896426]; F2 [PMID 23720494, 23896426]; FCN3 [PMID 23720494, 23896426]; FGA [PMID 23720494, 23896426]; FN1 [PMID 23720494, 23896426]; GAPDH [PMID 14534351, 23720494]; GCLC [PMID 23720494]; GH1 [PMID 12915731, 23720494]; GLRA1 [PMID 16842826, 23720494]; GSN [PMID 23720494, 23896426]; HBA1 [PMID 23720494, 23896426]; HBA2 [PMID 23720494, 23896426]; HBB [PMID 23720494, 23896426]; HBEGF [PMID 12972402, 23720494]; HDAC1 [PMID 16439135, 23720494]; HDAC4 [PMID 16439135, 23720494]; HDAC8 [PMID 16681389, 23720494]; HIF1A [PMID 11739637, 23720494].
CA1 changes the state of HMOX1 [PMID 17244614, 23720494]; HP [PMID 23720494, 23896426]; HPR [PMID 23720494, 23896426]; HPX [PMID 23720494, 23896426]; HRG [PMID 23720494, 23896426]; HRNR [PMID 23720494, 23896426]; HSF1 [PMID 16460681, 17244614, 23720494]; HSPA1A [PMID 16460681, 17244614, 23720494]; ICAM1 [PMID 16606632, 23720494]; IFNG [PMID 17150331, 23720494]; IGF1 [PMID 9648927, 23720494]; IGF1R [PMID 9648927, 23720494]; IGF2 [PMID 9648927, 23720494]; IGFALS [PMID 23720494, 23896426]; IGH [PMID 23720494, 23896426]; IGHA1 [PMID 23720494, 23896426]; IGHG1 [PMID 23720494, 23896426]; IGHG4 [PMID 23720494, 23896426]; IGHM [PMID 23720494, 23896426]; IGK [PMID 23720494, 23896426]; IGKV1-17 [PMID 23720494, 23896426]; IGKV3-20 [PMID 23720494, 23896426]; IGKV3D-15 [PMID 23720494, 23896426]; IGL [PMID 23720494, 23896426]; IGLV3-21 [PMID 23720494, 23896426].
CA1 changes the state of IKBKB [PMID 17029595, 23720494]; IL10 [PMID 17150331, 23720494]; IL1B [PMID 2107032, 8980878, 9368606, 23720494]; IL3 [PMID 1530641, 23720494]; IL6 [PMID 16606632, 23720494]; IL6ST [PMID 16606632, 23720494]; INS [PMID 16362452, 16969698, 23720494]; ITIH1 [PMID 23720494, 23896426]; ITIH2 [PMID 23720494, 23896426]; ITIH3 [PMID 23720494, 23896426]; ITIH4 [PMID 23720494, 23896426]; JCHAIN [PMID 23720494, 23896426]; JUP [PMID 23720494, 23896426]; KLK3 [PMID 17253189, 23720494]; KLKB1 [PMID 23720494, 23896426]; KNG1 [PMID 23720494, 23896426]; KRT1 [PMID 23720494, 23896426]; KRT10 [PMID 23720494, 23896426]; KRT14 [PMID 23720494, 23896426]; KRT16 [PMID 23720494, 23896426]; KRT2 [PMID 23720494, 23896426]; KRT5 [PMID 23720494, 23896426]; KRT6A [PMID 23720494, 23896426]; KRT9 [PMID 23720494, 23896426]; LATS1 [PMID 23720494, 35027733].
CA1 changes the state of LATS2 [PMID 23720494, 35027733]; LBP [PMID 23720494, 23896426]; MDM2 [PMID 16965791, 23720494]; MDM4 [PMID 16965791, 23720494]; MGMT [PMID 12549918, 12974631, 23720494]; MID1 [PMID 16529770, 23720494]; MMP3 [PMID 12972402, 23720494]; MMP9 [PMID 16606632, 17137715, 23720494]; MT1A [PMID 10548558, 20329713, 22242602, 23720494]; MT2A [PMID 1459136, 11087412, 15698955, 16460681, 17224279, 21883094 and 1 more]; MT3 [PMID 11087412, 11994011, 12081484, 12220637, 12405537, 12911326 and 8 more]; MTF1 [PMID 1459136, 16460681, 21883094, 23720494]; NFKBIA [PMID 17029595, 23720494]; NME1 [PMID 14534351, 23720494]; ORM2 [PMID 23720494, 23896426]; P4HB [PMID 14534351, 23720494]; PARP1 [PMID 15966574, 16472982, 16799065, 23377617, 23720494, 24275069 and 5 more]; PDIA3 [PMID 14534351, 23720494]; PGLYRP2 [PMID 14506276, 23720494, 23896426]; PLG [PMID 23720494, 23896426]; PON1 [PMID 23720494, 23896426]; PRDX1 [PMID 14534351, 23720494]; PRLR [PMID 12915731, 23720494]; PSPH [PMID 14534351, 23720494]; PTK2 [PMID 12107073, 15966574, 22523284, 23377617, 23720494, 27488460 and 1 more].
CA1 changes the state of PZP [PMID 23720494, 23896426]; S100A2 [PMID 17050004, 17239974, 23720494]; S100A7 [PMID 23720494, 23896426]; S100A8 [PMID 17050004, 23720494]; S100A9 [PMID 17050004, 23720494]; SELENOP [PMID 23720494, 23896426]; SEMG1 [PMID 16582407, 23720494]; SEMG2 [PMID 17253189, 23720494]; SERPINA1 [PMID 23720494, 23896426]; SERPINA3 [PMID 23720494, 23896426]; SERPINA4 [PMID 23720494, 23896426]; SERPINA5 [PMID 17253189, 23720494]; SERPINA6 [PMID 23720494, 23896426]; SERPIND1 [PMID 23720494, 23896426]; SHBG [PMID 23720494, 23896426]; SIVA1 [PMID 16683188, 23720494]; SLC15A1 [PMID 21712612, 23720494]; SLC39A7 [PMID 22317921, 23720494]; SLC5A1 [PMID 20073493, 23720494]; SOD1 [PMID 16583143, 17826101, 17888947, 19243126, 19325915, 23720494 and 1 more]; SP1 [PMID 20073493, 23720494]; TF [PMID 17034863, 23720494, 23896426]; TNF [PMID 2107032, 8980878, 22171008, 23720494]; TNFAIP3 [PMID 21035309, 23720494]; TP53 [PMID 16768444, 16909841, 17327663, 23720494].
CA1 changes the state of TP73 [PMID 17170001, 23720494]; TPI1 [PMID 14534351, 23720494]; TRAF1 [PMID 21035309, 23720494]; TTR [PMID 17630783, 23720494, 23896426]; TUFM [PMID 14534351, 23720494]; VEGFA [PMID 16606632, 23720494]; VTN [PMID 23720494, 23896426]; XPA [PMID 10783332, 15265038, 17512921, 23720494, 28552776].
CA1 controls production of Zinc deficiency [PMID 23720494].
CA1 is affected by 1H-1,2,4-triazole [PMID 30368973]; 2,6-Dimethylphenol [PMID 19231207]; 2,6-di-tert-butylphenol [PMID 19231207]; Anthocyanins [PMID 28445001]; CGP 52608 [PMID 28238834]; Chalcone analog [PMID 30431690]; Flavonoids analog [PMID 28445001]; Lactic Acid [PMID 30851411]; Mercury [PMID 18237030]; Methazolamide; N-phenylthiourea [PMID 30291660]; Rosiglitazone [PMID 19556978]; Sulfates [PMID 15664814]; Thiazolidines analog [PMID 28544359]; acetazolamide [PMID 11430635, 19231207, 28117934, 29131470, 29149534, 29283199 and 8 more]; aflatoxin B1 [PMID 27153756]; amide [PMID 28544359]; benzo[a]pyrene [PMID 27901495]; bromate salt [PMID 15664814]; butylated hydroxyanisole [PMID 19231207]; candesartan [PMID 11196069]; carbonates [PMID 15664814]; chloric acid [PMID 15664814]; cobalt atom [PMID 18237030]; cobalt dichloride [PMID 22941251].
CA1 is affected by coumarin [PMID 22077347]; crown compound [PMID 29457667]; crown ether [PMID 29327806]; ethoxzolamide; guaiacol [PMID 19231207]; hydrazinecarbothioamide [PMID 29131470]; indometacin [PMID 11430635]; irbesartan [PMID 11196069]; lead(0) [PMID 18237030]; malvidin 3-O-beta-D-glucoside [PMID 28445001]; malvin [PMID 28445001]; methylamines [PMID 29457667]; nitric acid [PMID 15664814]; oryzalin; paracetamol [PMID 26690555]; pelargonidin 3-O-beta-D-glucoside [PMID 28445001]; perchlorate [PMID 15664814]; phenylephrine [PMID 28800181]; propofol [PMID 19231207]; pyrimidines [PMID 29283199, 30291660]; rifampicin [PMID 24552687]; silychristin [PMID 28445001]; sodium arsenite [PMID 34032870]; sodium silicate [PMID 15664814]; sulfamic acid [PMID 15664814].
CA1 is affected by sulfonamide [PMID 29975450]; synephrine [PMID 28800181]; thiophenes [PMID 30537031]; thiourea [PMID 28117934]; topiramate; triazoles [PMID 29131470]; tungstate [PMID 15664814]; vanillin [PMID 19231207]; voriconazole [PMID 31478295]; zonisamide.
CA1 is in a complex with RORA.